The p38A/ERK cross-talk in colorectal cancer
p38α MAPK pathway: A key factor in colorectal cancer therapy and chemoresistance. Valentina Grossi, et al. World J Gastroenterol. 2014 Aug 7;20(29):9744-9758. PMC4123363, F2

Schematic representation of the p38α/ERK cross-talk in colorectal cancer. A: Inhibition of MEK1 triggers phospho-activation of the p38 MAPK pathway, indicating the existence of a p38α/ERK crosstalk in CRC cells; B: p38α inhibition induces increased expression of HER3, one of the receptor tyrosine kinases (RTK) of the EGF pathway, and this effect is dependent upon the activity of FoxO3A and its cofactor SIRT1. In turn, HER3 up-regulation leads to over-activation of the MEK/ERK pathway. Moreover, p38α inhibition leads to the rescue of a pro-apoptotic program driven by the extrinsic pathway through transcriptional up-regulation of TRAIL and activation of caspase-8; C: Concomitant MEK inhibition triggers Bax-dependent apoptosis by enabling signaling propagation through t-Bid and caspase 3. Bid phosphorylation at MAPK phosphorylation sites is induced by p38α inhibition and abrogated by concomitant inhibition of MEK1.

Possible Homo sapiens genes, matched automatically to the figure's text: BID, SIRT1, BAX
